# hsa-mir-98-5p
Type: microRNA
Organism: Homo sapiens
Identifier: URS00004E0808_9606

Targets:
hsa-mir-98-5p (microRNA) represses the expression of CHUK by post transcriptional regulation. PMID 25623956